A drug

Properties
- Formula: C23H28F2N6O4S
- Exact mass: 522.1861
- Mol weight: 522.57

Efficacy
- Platelet aggregation inhibitor, Purinergic receptor P2Y12 antagonist

Diseases
- Myocardial infarction

Targets
- P2RY12

Pathways of the targets
- Platelet activation (hsa04611)

Metabolism
- Enzyme: CYP3A
- Transporter: ABCB1

Interactions
- CYP inhibition: CYP3A
- Transporter inhibition: ABCB1

Class
- Blood modifier agent
- DG01950  Antithrombotic agent
- DG01712  Antiplatelet agent
- DG01809  P2Y12 receptor antagonist
- Metabolizing enzyme substrate
- DG01633  CYP3A/CYP3A4 substrate
- Metabolizing enzyme inhibitor
- DG02852  CYP3A/CYP3A4 inhibitor
- Transporter substrate
- DG01665  ABCB1 substrate
- Transporter inhibitor
- DG01622  ABCB1 inhibitor

Name of this drug: Ticagrelor (JAN/USAN/INN)
KEGG drug D09017
Also called: Brilinta (TN)

Classification
- Anatomical Therapeutic Chemical (ATC) classification > B BLOOD AND BLOOD FORMING ORGANS > B01 ANTITHROMBOTIC AGENTS > B01A ANTITHROMBOTIC AGENTS > B01AC Platelet aggregation inhibitors excl. heparin > B01AC24 Ticagrelor
- USP drug classification > Blood Products and Modifiers > Platelet Modifying Agents > Adenosine Diphosphate P2Y12 Inhibitors > Ticagrelor
- Therapeutic category of drugs in Japan > 3  Agents affecting metabolism > 33  Blood and body fluid agents > 339  Miscellaneous > 3399  Others
- Drug groups > Blood modifier agent > DG01950  Antithrombotic agent > DG01712  Antiplatelet agent
- Drug groups > Blood modifier agent > DG01809  P2Y12 receptor antagonist
- Drug groups > Metabolizing enzyme substrate > DG01633  CYP3A/CYP3A4 substrate
- Drug groups > Metabolizing enzyme inhibitor > DG02852  CYP3A/CYP3A4 inhibitor
- Drug groups > Transporter substrate > DG01665  ABCB1 substrate
- Drug groups > Transporter inhibitor > DG01622  ABCB1 inhibitor
- Target-based classification of drugs > G Protein-coupled receptors > Rhodopsin family > Purine / pyrimidine > P2RY12
- New drug approvals in the USA [br08319.html] > New molecular entities and new therapeutic biological products
- New drug approvals in Europe [br08329.html] > European public assessment reports (EPAR) authorised medicine
- New drug approvals in Japan [br08318.html] > Drugs with new active ingredients
- New drug approvals in the USA, Europe and Japan [br08328.html] > Approval dates by FDA, EMA and PMDA
- Drug metabolizing enzymes and transporters [br08309.html] > Drug metabolizing enzymes
- Drug metabolizing enzymes and transporters [br08309.html] > Drug transporters
- Pharmacogenomic biomarkers [br08341.html] > Polymorphisms and mutations affecting drug response

Comment
- Prevention of thromboembolic events in patients with acute coronary syndrome
- Therapeutic category: 3399
- ATC code: B01AC24
- Product: D09017<JP/US>

Cross-references
- CAS: 274693-27-5
- PubChem: 96025700
- PDB-CCD: TIQ[PDBj]
- LigandBox: D09017
